Reaction: SepRS + Sep-tRNA(Cys) <-> Enzyme-ligand complex (SABIO-RK)

Methanocaldococcus jannaschii: enzyme, sepS (Q59054). Source: Aminoacylation of tRNA with phosphoserine for synthesis of cysteinyl-tRNA(Cys) (PMID 18425141).
  Sep-tRNA(Cys) + SepRS => Enzyme-ligand complex